Pathway: glycerol degradation via glycerol kinase pathway
Organism: Salmonella newport (strain SL254)

Class: Polyol metabolism

Sub-pathway: sn-glycerol 3-phosphate from glycerol
Step 1 of 1: Glycerol kinase, gene glpK (SNSL254_A4415), UniProt B4T0T2, EC 2.7.1.30
  glycerol + ATP = sn-glycerol 3-phosphate + ADP + H(+) [RHEA:21644]
  Regulation: Activity of this regulatory enzyme is affected by several metabolites. Allosterically and non-competitively inhibited by fructose 1,6-bisphosphate (FBP) and unphosphorylated phosphocarrier protein EIIA-Glc (III-Glc), an integral component of the bacterial phosphotransferase (PTS) system.
  Evidence for the pathway: by sequence model

Sub-pathway: glycerone phosphate from sn-glycerol 3-phosphate (anaerobic route)
Step 1 of 1: Anaerobic glycerol-3-phosphate dehydrogenase subunit B, gene glpB (SNSL254_A2470), UniProt B4SYV7, EC 1.1.5.3
  a quinone + sn-glycerol 3-phosphate = dihydroxyacetone phosphate + a quinol [RHEA:18977]
  Cofactors: FMN
  Function: Conversion of glycerol 3-phosphate to dihydroxyacetone. Uses fumarate or nitrate as electron acceptor.
  Evidence for the pathway: by sequence model
